Chromosome and Associated Proteins (part 1 of 3)
KEGG BRITE hierarchy ko03036

Eukaryotic type
Sister chromatid cohesion proteins
  Cohesin complex
    K06636 SMC1; structural maintenance of chromosome 1
    K06669 SMC3, CSPG6; structural maintenance of chromosome 3 (chondroitin sulfate proteoglycan 6)
    K06670 SCC1, MCD1, RAD21; cohesin complex subunit SCC1
    K06671 STAG1_2, SCC3, IRR1; cohesin complex subunit SA-1/2
  Adherin complex
    K06672 SCC2, NIPBL; cohesin loading factor subunit SCC2
    K06673 SCC4; cohesin loading factor subunit SCC4
    K11266 MAU2; MAternally affected uncoordination
  CTF18-RFC complex
    K11269 CTF18, CHL12; chromosome transmission fidelity protein 18
    K11270 CTF8; chromosome transmission fidelity protein 8
    K11271 DSCC1, DCC1; sister chromatid cohesion protein DCC1
    K10755 RFC2_4; replication factor C subunit 2/4
    K10756 RFC3_5; replication factor C subunit 3/5
  Fork protection complex
    K10997 TIMELESS, TOF1, SWI1; replication fork protection complex subunit TIMELESS/Tof1/Swi1
    K10998 TIPIN, CSM3, SWI3; replication fork protection complex subunit TIPIN/Csm3/Swi3
    K25773 CLSPN; claspin
    K11272 MRC1; mediator of replication checkpoint protein 1
  55LCC heterohexameric ATPase complex
    K14575 AFG2A, DRG1, SPATA5; ATPase family gene 2 protein homolog A
    K26051 AFG2B, SPATA5L1; ATPase family gene 2 protein homolog B [EC:5.6.1.10]
    K26052 CINP; cyclin-dependent kinase 2-interacting protein
    K26053 AIRIM, C1ORF109; AFG2-interacting ribosome maturation factor
  Other sister chromatid cohesion factors
    K11267 PDS5; sister chromatid cohesion protein PDS5
    K11268 ESCO, ECO1; N-acetyltransferase [EC:2.3.1.-]
    K28428 PRR12; proline-rich protein 12
    K11273 DDX11, CHL1, CTF1; chromosome transmission fidelity protein 1 [EC:5.6.2.7]
    K11274 WDHD1, CTF4; chromosome transmission fidelity protein 4
    K17390 CDCA5; sororin
    K20791 NAA10_11, ARD1_2; N-alpha-acetyltransferase 10/11 [EC:2.3.1.255]
    K20792 NAA15_16; N-alpha-acetyltransferase 15/16, NatA auxiliary subunit
    K20793 NAA50, NAT5; N-alpha-acetyltransferase 50 [EC:2.3.1.258 2.3.1.309]
    K28128 HYPK; huntingtin-interacting protein K
Meiosis-specific proteins
  Meiosis initiation-related proteins
    K29221 MEIOSIN; meiosis initiator protein
    K29223 STRA8; stimulated by retinoic acid gene 8 protein
    K25082 RBM46; RNA-binding protein 46
    K20099 YTHDC2; ATP-dependent RNA helicase YTHDC2 [EC:5.6.2.6]
    K29238 MEIOC; meiosis-specific coiled-coil domain-containing protein MEIOC
  Cohesin complex and associated proteins
    K06636 SMC1; structural maintenance of chromosome 1
    K06669 SMC3, CSPG6; structural maintenance of chromosome 3 (chondroitin sulfate proteoglycan 6)
    K13054 REC8L; meiotic recombination protein REC8, animal type
    K12780 REC8; meiotic recombination protein REC8, fungi type
    K13055 STAG3; cohesin complex subunit SA-3
    K25163 WAPL; wings apart-like protein
  Synaptonemal complex
    K19533 SYCP1; synaptonemal complex protein 1
    K19529 SYCP2; synaptonemal complex protein 2
    K19528 SYCP3; synaptonemal complex protein 3
    K19534 SYCE1; synaptonemal complex central element protein 1
    K19535 SYCE2; synaptonemal complex central element protein 2
    K19536 SYCE3; synaptonemal complex central element protein 3
    K24574 TEX11; testis-expressed protein 11
    K19537 TEX12; testis-expressed protein 12
    K25705 SIX6OS1; protein SIX6OS1
  DSB formation-related proteins
    K04728 ATM, TEL1; serine-protein kinase ATM [EC:2.7.11.1]
    K20796 PRDM7_9; [histone H3]-lysine4 N-trimethyltransferase PRDM7/9 [EC:2.1.1.354]
    K13209 EWSR1; RNA-binding protein EWS
    K10878 SPO11; meiotic recombination protein SPO11
    K24789 TOP6BL; type 2 DNA topoisomerase 6 subunit B-like
    K26086 MEI4; meiosis-specific protein MEI4
    K26084 REC114; meiotic recombination protein REC114
    K26087 ANKRD31; ankyrin repeat domain-containing protein 31
    K25318 MEI1; meiosis inhibitor protein 1
    K12778 HORMAD, HOP1; meiosis-specific protein
    K26085 IHO1, CCDC36; interactor of HORMAD1 protein 1
    K26453 MPS1; protein multipolar spindle 1
  Others
    K22420 MEIOB; meiosis-specific with OB domain-containing protein [EC:3.1.-.-]
    K22421 SPATA22; spermatogenesis-associated protein 22
    K10872 DMC1; meiotic recombination protein DMC1
    K29254 MND1; meiotic nuclear division protein 1
    K06695 PSMC3IP; 26S proteasome regulatory subunit, ATPase 3, interacting protein
    K15271 HFM1, MER3; ATP-dependent DNA helicase HFM1/MER3 [EC:5.6.2.4]
    K08740 MSH4; DNA mismatch repair protein MSH4
    K08741 MSH5; DNA mismatch repair protein MSH5
    K25662 RNF212; E3 SUMO-protein ligase RNF212 [EC:2.3.2.-]
    K27998 REDIC1; regulator of DNA class I crossover intermediates 1
    K28108 SHOC1; shortage in chiasmata 1
    K29260 BQT3; bouquet formation protein 3
    K29261 BQT4; bouquet formation protein 4
Nucleosome assembly factors
  Histones
    K11275 H1_5; histone H1/5
    K11251 H2A; histone H2A
    K11252 H2B; histone H2B
    K11253 H3; histone H3
    K11254 H4; histone H4
  Histone chaperones
    Nucleoplasmins
      K11276 NPM1; nucleophosmin 1
      K11277 NPM2; nucleophosmin 2
      K11278 NPM3; nucleophosmin 3
    NAPs (Nucleosome assembly proteins)
      K11279 NAP1L1, NRP; nucleosome assembly protein 1-like 1
      K11280 NAP1L2, BPX; nucleosome assembly protein 1-like 2
      K11281 NAP1L3, BNAP; nucleosome assembly protein 1-like 3
      K11282 NAP1L4, NAP2; nucleosome assembly protein 1-like 4
      K11283 NAP1L5; nucleosome assembly protein 1-like 5
      K11284 TSPYL1; TSPY-like 1
      K11285 TSPYL2, CINAP, DENTT; TSPY-like 2
      K11286 TSPYL3; TSPY-like 3
      K11287 TSPYL4; TSPY-like 4
      K11288 TSPYL5; TSPY-like 5
      K11289 TSPYL6; TSPY-like 6
      K11290 SET, TAF1, I2PP2A; template-activating factor I
    CAF-1
      K10750 CHAF1A; chromatin assembly factor 1 subunit A
      K10751 CHAF1B; chromatin assembly factor 1 subunit B
      K10752 RBBP4, HAT2, CAF1, MIS16; histone-binding protein RBBP4
    FACT complex
      K09272 SSRP1, POB3; FACT complex subunit SSRP1/POB3
      K25639 SUPT16H, SPT16; FACT complex subunit SPT16
      K27246 NHP6; non-histone chromosomal protein 6
    Other Histone chaperones and regulators
      K10753 ASF1; histone chaperone ASF1
      K19531 CDAN1; codanin-1
      K24865 CDIN1; CDAN1-interacting nuclease 1
      K11291 NASP; nuclear autoantigenic sperm protein
      K11292 SUPT6H, SPT6; transcription elongation factor SPT6
      K11293 HIRA, HIR1; protein HIRA/HIR1
      K09033 JDP2; jun dimerization protein 2
      K11294 NCL, NSR1; nucleolin
      K18648 ANP32E; acidic leucine-rich nuclear phosphoprotein 32 family member E
      K26243 HP1BP3; heterochromatin protein 1-binding protein 3
  HMG (high mobility group) proteins
    K09282 HMGA1; high mobility group AT-hook protein 1
    K09283 HMGA2; high mobility group AT-hook protein 2
    K10802 HMGB1; high mobility group protein B1
    K11295 HMGB2; high mobility group protein B2
    K11296 HMGB3; high mobility group protein B3
    K11297 HMGB4; high mobility group protein B4
    K25507 HMGBP; high mobility group B protein, plant
    K11299 HMGN1; high-mobility group nucleosome-binding domain-containing protein 1
    K11300 HMGN2; high-mobility group nucleosome-binding domain-containing protein 2
    K11301 HMGN3, TRIP7; high-mobility group nucleosome-binding domain-containing protein 3
    K11302 HMGN4; high-mobility group nucleosome-binding domain-containing protein 4
    K17045 HMGN5; high-mobility group nucleosome-binding domain-containing protein 5
    K11298 HMGXB4, HMG2L1; HMG domain-containing protein 4
Histone modification proteins
  HATs (histone acetyltransferases)
    K11303 HAT1, KAT1; histone acetyltransferase 1 [EC:2.3.1.48]
    K06062 PCAF, KAT2, GCN5; histone acetyltransferase [EC:2.3.1.48]
    K04498 EP300, CREBBP, KAT3; E1A/CREB-binding protein [EC:2.3.1.48]
    K03125 TAF1; transcription initiation factor TFIID subunit 1 [EC:2.3.1.48 2.7.11.1]
    K23358 TAF1; transcription initiation factor TFIID subunit 1, fungi type [EC:2.3.1.48]
    K11304 TIP60, KAT5, ESA1; histone acetyltransferase HTATIP [EC:2.3.1.48]
    K11308 MYST1, MOF, KAT8; histone acetyltransferase MYST1 [EC:2.3.1.48]
    K11307 MYST2, HBO1, KAT7; histone acetyltransferase MYST2 [EC:2.3.1.48]
    K11305 MYST3, KAT6A; histone acetyltransferase MYST3 [EC:2.3.1.48]
    K11306 MYST4, KAT6B; histone acetyltransferase MYST4 [EC:2.3.1.48]
    K11309 RTT109, KAT11; regulator of Ty1 transposition protein 109
    K11310 GTF3C4, KAT12; general transcription factor 3C polypeptide 4 [EC:2.3.1.48]
    K09101 NCOA1, SRC1, KAT13A; nuclear receptor coactivator 1 [EC:2.3.1.48]
    K11255 NCOA2, TIF2, KAT13C; nuclear receptor coactivator 2
    K11256 NCOA3, ACTR, KAT13B; nuclear receptor coactivator 3 [EC:2.3.1.48]
    K02223 CLOCK, KAT13D; circadian locomoter output cycles kaput protein [EC:2.3.1.48]
    K00653 CDY; chromodomain protein Y [EC:2.3.1.48]
    K22767 MCC1; histone acetyltransferase MCC1 [EC:2.3.1.48]
    K22768 MBD9; methyl-CpG-binding domain-containing protein 9 [EC:2.3.1.48]
    K24317 MCM3AP; germinal-center associated nuclear protein [EC:2.3.1.48]
    K20794 NAA40, NAT4; N-alpha-acetyltransferase 40 [EC:2.3.1.257]
    K21121 NAA60; N-alpha-acetyltransferase 60 [EC:2.3.1.259]
  HAT complexes
    PCAF complex
      K06062 PCAF, KAT2, GCN5; histone acetyltransferase [EC:2.3.1.48]
      K08874 TRRAP; transformation/transcription domain-associated protein
      K11313 SUPT3H, SPT3; transcription initiation protein SPT3
      K11314 TADA2A, ADA2; transcriptional adapter 2-alpha
      K11315 TADA3, ADA3, NGG1; transcriptional adapter 3
      K03130 TAF5; transcription initiation factor TFIID subunit 5
      K03131 TAF6; transcription initiation factor TFIID subunit 6
      K03133 TAF9B, TAF9; transcription initiation factor TFIID subunit 9B
      K03134 TAF10; transcription initiation factor TFIID subunit 10
      K03126 TAF12; transcription initiation factor TFIID subunit 12
    STAGA complex
      K06062 PCAF, KAT2, GCN5; histone acetyltransferase [EC:2.3.1.48]
      K08874 TRRAP; transformation/transcription domain-associated protein
      K11313 SUPT3H, SPT3; transcription initiation protein SPT3
      K11316 SUPT7L; STAGA complex 65 subunit gamma
      K11317 TADA1, STAF42; transcriptional adapter 1
      K15127 TADA2B; transcriptional adapter 2-beta
      K11315 TADA3, ADA3, NGG1; transcriptional adapter 3
      K03130 TAF5; transcription initiation factor TFIID subunit 5
      K03131 TAF6; transcription initiation factor TFIID subunit 6
      K03133 TAF9B, TAF9; transcription initiation factor TFIID subunit 9B
      K03134 TAF10; transcription initiation factor TFIID subunit 10
      K03126 TAF12; transcription initiation factor TFIID subunit 12
      K12830 SF3B3, SAP130, RSE1; splicing factor 3B subunit 3
    TFTC complex
      K06062 PCAF, KAT2, GCN5; histone acetyltransferase [EC:2.3.1.48]
      K08874 TRRAP; transformation/transcription domain-associated protein
      K11313 SUPT3H, SPT3; transcription initiation protein SPT3
      K15127 TADA2B; transcriptional adapter 2-beta
      K11315 TADA3, ADA3, NGG1; transcriptional adapter 3
      K11318 ATXN7, SCA7; ataxin-7
      K03128 TAF2; transcription initiation factor TFIID subunit 2
      K03129 TAF4; transcription initiation factor TFIID subunit 4
      K03130 TAF5; transcription initiation factor TFIID subunit 5
      K03131 TAF6; transcription initiation factor TFIID subunit 6
      K03132 TAF7; transcription initiation factor TFIID subunit 7
      K03133 TAF9B, TAF9; transcription initiation factor TFIID subunit 9B
      K03134 TAF10; transcription initiation factor TFIID subunit 10
      K03126 TAF12; transcription initiation factor TFIID subunit 12
      K12830 SF3B3, SAP130, RSE1; splicing factor 3B subunit 3
    TIP60 complex
      K11304 TIP60, KAT5, ESA1; histone acetyltransferase HTATIP [EC:2.3.1.48]
      K08874 TRRAP; transformation/transcription domain-associated protein
      K11319 ING3; inhibitor of growth protein 3
      K11320 EP400; E1A-binding protein p400 [EC:5.6.2.-]
      K11321 BRD8; bromodomain-containing protein 8
      K11322 EPC; enhancer of polycomb-like protein
      K11324 DMAP1, SWC4, EAF2; DNA methyltransferase 1-associated protein 1
      K04499 RUVBL1, RVB1, INO80H; RuvB-like protein 1 [EC:5.6.2.4]
      K11338 RUVBL2, RVB2, INO80J; RuvB-like protein 2 [EC:5.6.2.3]
      K11339 MORF4L1, MRG15, EAF3; mortality factor 4-like protein 1
      K11340 ACTL6A, INO80K; actin-like protein 6A
      K05692 ACTB_G1; actin beta/gamma 1
      K11341 YEATS4, GAS41, YAF9; YEATS domain-containing protein 4
      K11342 MORF4L2, MRGX; mortality factor 4-like protein 2
      K11343 MRGBP; MRG-binding protein
      K11344 MEAF6, EAF6; chromatin modification-related protein EAF6
      K28792 DNTTIP2, FCF2; deoxynucleotidyltransferase terminal-interacting protein 2
    HBO1 complex
      K11307 MYST2, HBO1, KAT7; histone acetyltransferase MYST2 [EC:2.3.1.48]
      K11346 ING4; inhibitor of growth protein 4
      K11345 ING5; inhibitor of growth protein 5
      K11347 JADE1, PHF17; protein Jade-1
      K22155 JADE2; E3 ubiquitin-protein ligase Jade-2 [EC:2.3.2.27]
      K22156 JADE3; protein Jade-3
      K11344 MEAF6, EAF6; chromatin modification-related protein EAF6
    MOZ/MORF complex
      K11305 MYST3, KAT6A; histone acetyltransferase MYST3 [EC:2.3.1.48]
      K11306 MYST4, KAT6B; histone acetyltransferase MYST4 [EC:2.3.1.48]
      K11345 ING5; inhibitor of growth protein 5
      K11348 BRPF1; bromodomain and PHD finger-containing protein 1
      K11349 BRD1, BRPF2; bromodomain-containing protein 1
      K11350 BRPF3; bromodomain and PHD finger-containing protein 3
      K11344 MEAF6, EAF6; chromatin modification-related protein EAF6
    SAGA complex
      K06062 PCAF, KAT2, GCN5; histone acetyltransferase [EC:2.3.1.48]
      K08874 TRRAP; transformation/transcription domain-associated protein
      K11313 SUPT3H, SPT3; transcription initiation protein SPT3
      K11359 SPT7; transcriptional activator SPT7
      K11360 SPT8; transcriptional activator SPT8
      K11361 SPT20, ADA5; transcription factor SPT20
      K21245 SUPT20H; transcription factor SPT20 homolog
      K11362 HFI1, ADA1; transcriptional coactivator HFI1/ADA1
      K11314 TADA2A, ADA2; transcriptional adapter 2-alpha
      K11315 TADA3, ADA3, NGG1; transcriptional adapter 3
      K03130 TAF5; transcription initiation factor TFIID subunit 5
      K03131 TAF6; transcription initiation factor TFIID subunit 6
      K03133 TAF9B, TAF9; transcription initiation factor TFIID subunit 9B
      K03134 TAF10; transcription initiation factor TFIID subunit 10
      K03126 TAF12; transcription initiation factor TFIID subunit 12
      K11364 SGF29; SAGA-associated factor 29
      K11365 SGF73; SAGA-associated factor 73
      K11366 USP22_27_51, UBP8; ubiquitin carboxyl-terminal hydrolase 22/27/51 [EC:3.4.19.12]
      K11368 ENY2, DC6, SUS1; enhancer of yellow 2 transcription factor
      K11318 ATXN7, SCA7; ataxin-7
      K11363 ATXN7L, SGF11; SAGA-associated factor 11
      K28701 ATXN7L3B; ataxin-7-like protein 3B
      K11367 CHD1; chromodomain-helicase-DNA-binding protein 1 [EC:5.6.2.-]
    SLIK complex
      K06062 PCAF, KAT2, GCN5; histone acetyltransferase [EC:2.3.1.48]
      K08874 TRRAP; transformation/transcription domain-associated protein
      K11313 SUPT3H, SPT3; transcription initiation protein SPT3
      K11359 SPT7; transcriptional activator SPT7
      K11361 SPT20, ADA5; transcription factor SPT20
      K11362 HFI1, ADA1; transcriptional coactivator HFI1/ADA1
      K11314 TADA2A, ADA2; transcriptional adapter 2-alpha
      K11315 TADA3, ADA3, NGG1; transcriptional adapter 3
      K03130 TAF5; transcription initiation factor TFIID subunit 5
      K03131 TAF6; transcription initiation factor TFIID subunit 6
      K03133 TAF9B, TAF9; transcription initiation factor TFIID subunit 9B
      K03134 TAF10; transcription initiation factor TFIID subunit 10
      K03126 TAF12; transcription initiation factor TFIID subunit 12
      K11363 ATXN7L, SGF11; SAGA-associated factor 11
      K11364 SGF29; SAGA-associated factor 29
      K11365 SGF73; SAGA-associated factor 73
      K11366 USP22_27_51, UBP8; ubiquitin carboxyl-terminal hydrolase 22/27/51 [EC:3.4.19.12]
      K11368 ENY2, DC6, SUS1; enhancer of yellow 2 transcription factor
      K11367 CHD1; chromodomain-helicase-DNA-binding protein 1 [EC:5.6.2.-]
      K11369 RTG2; retrograde regulation protein 2
    ADA-HAT complex
      K06062 PCAF, KAT2, GCN5; histone acetyltransferase [EC:2.3.1.48]
      K11314 TADA2A, ADA2; transcriptional adapter 2-alpha
      K11315 TADA3, ADA3, NGG1; transcriptional adapter 3
      K11364 SGF29; SAGA-associated factor 29
      K11370 AHC1; ADA HAT complex component 1
      K11371 AHC2; ADA HAT complex component 2
    HAT-A2 complex
      K06062 PCAF, KAT2, GCN5; histone acetyltransferase [EC:2.3.1.48]
      K11314 TADA2A, ADA2; transcriptional adapter 2-alpha
      K11315 TADA3, ADA3, NGG1; transcriptional adapter 3
    ATAC complex
      K06062 PCAF, KAT2, GCN5; histone acetyltransferase [EC:2.3.1.48]
      K11314 TADA2A, ADA2; transcriptional adapter 2-alpha
      K11315 TADA3, ADA3, NGG1; transcriptional adapter 3
      K11364 SGF29; SAGA-associated factor 29
      K24536 ZZZ3; ZZ-type zinc finger-containing protein 3
      K24537 KAT14; cysteine-rich protein 2-binding protein
      K21751 DR1, NC2-beta; down-regulator of transcription 1
      K24538 MBIP; MAP3K12-binding inhibitory protein 1
      K14963 WDR5, SWD3, CPS30; COMPASS component SWD3
      K24539 YEATS2; YEATS domain-contaning protein 2
    HATB complex
      K11303 HAT1, KAT1; histone acetyltransferase 1 [EC:2.3.1.48]
      K10752 RBBP4, HAT2, CAF1, MIS16; histone-binding protein RBBP4
      K11372 HIF1; HAT1-interacting factor 1
    NSL complex
      K11308 MYST1, MOF, KAT8; histone acetyltransferase MYST1 [EC:2.3.1.48]
      K14963 WDR5, SWD3, CPS30; COMPASS component SWD3
      K18400 KANSL1; KAT8 regulatory NSL complex subunit 1
      K18401 KANSL2; KAT8 regulatory NSL complex subunit 2
      K16719 KANSL3, RCD1; regulatory NSL complex subunit 3
      K18402 PHF20; PHD finger protein 20
      K09667 OGT; protein O-GlcNAc transferase [EC:2.4.1.255]
      K11674 MCRS1, INO80Q; microspherule protein 1
      K14966 HCFC1; host cell factor 1
    MSL complex
      K11308 MYST1, MOF, KAT8; histone acetyltransferase MYST1 [EC:2.3.1.48]
      K13163 MSL1; male-specific lethal 1
      K13164 MSL2; male-specific lethal 2
      K18403 MSL3; male-specific lethal 3
    NuA3 complex
      K11378 SAS3; histone acetyltransferase SAS3 [EC:2.3.1.48]
      K11379 YNG1; protein YNG1
      K03140 TAF14; transcription initiation factor TFIID/TFIIF subunit
      K11380 NTO1; NuA3 HAT complex component NTO1
    NuA4 complex
      K11304 TIP60, KAT5, ESA1; histone acetyltransferase HTATIP [EC:2.3.1.48]
      K08874 TRRAP; transformation/transcription domain-associated protein
      K11396 YNG2, EAF4; chromatin modification-related protein YNG2
      K11341 YEATS4, GAS41, YAF9; YEATS domain-containing protein 4
      K11397 EAF1, VID21; chromatin modification-related protein VID21
      K11324 DMAP1, SWC4, EAF2; DNA methyltransferase 1-associated protein 1
      K11339 MORF4L1, MRG15, EAF3; mortality factor 4-like protein 1
      K11398 EAF5; chromatin modification-related protein EAF5
      K11344 MEAF6, EAF6; chromatin modification-related protein EAF6
      K11399 EAF7; chromatin modification-related protein EAF7
      K11322 EPC; enhancer of polycomb-like protein
      K26270 MBTD1; MBT domain-containing protein 1
      K05692 ACTB_G1; actin beta/gamma 1
      K11400 ARP4; actin-related protein 4
    SAS complex
      K11401 SAS2; histone acetyltransferase SAS2 [EC:2.3.1.48]
      K11402 SAS4; something about silencing protein 4
      K11403 SAS5; something about silencing protein 5
  HDACs (histone deacetylases)
    Class I HDACs
      K06067 HDAC1_2; histone deacetylase 1/2 [EC:3.5.1.98]
      K11404 HDAC3; histone deacetylase 3 [EC:3.5.1.98]
      K11405 HDAC8; histone deacetylase 8 [EC:3.5.1.98]
      K11482 HOS1; histone deacetylase HOS1 [EC:3.5.1.98]
      K11483 HOS2; histone deacetylase HOS2 [EC:3.5.1.98]
      K11484 HOS3; histone deacetylase HOS3 [EC:3.5.1.98]
    Class II HDACs
      K11406 HDAC4_5; histone deacetylase 4/5 [EC:3.5.1.98]
      K11407 HDAC6; histone deacetylase 6 [EC:3.5.1.98]
      K11408 HDAC7; histone deacetylase 7 [EC:3.5.1.98]
      K11409 HDAC9; histone deacetylase 9 [EC:3.5.1.98]
      K18671 HDAC10; histone deacetylase 10 [EC:3.5.1.98]
    SIRTs (sirtuins, class III HDACs)
      K11411 SIRT1, SIR2L1; NAD-dependent protein deacetylase sirtuin 1 [EC:2.3.1.286]
      K11412 SIRT2, SIR2L2; NAD-dependent protein deacetylase sirtuin 2 [EC:2.3.1.286]
      K11413 SIRT3, SIR2L3; NAD-dependent protein deacetylase sirtuin 3 [EC:2.3.1.286]
      K11414 SIRT4, SIR2L4; NAD-dependent protein deacetylase/lipoamidase sirtuin 4 [EC:2.3.1.286 2.3.1.313]
      K11415 SIRT5, SIR2L5; NAD-dependent protein deacetylase sirtuin 5 [EC:2.3.1.286]
      K11416 SIRT6, SIR2L6; NAD-dependent protein deacetylase sirtuin 6 [EC:2.3.1.286]
      K11417 SIRT7, SIR2L7; NAD-dependent protein deacetylase sirtuin 7 [EC:2.3.1.286]
    Class IV HDACs
      K11418 HDAC11; histone deacetylase 11 [EC:3.5.1.98]
  HDAC complexes
    Sin3A-HDAC complex
      K06067 HDAC1_2; histone deacetylase 1/2 [EC:3.5.1.98]
      K11644 SIN3A; paired amphipathic helix protein Sin3a
      K10752 RBBP4, HAT2, CAF1, MIS16; histone-binding protein RBBP4
      K11659 RBBP7; histone-binding protein RBBP7
      K19201 SUDS3, SAP45; Sin3 histone deacetylase corepressor complex component SDS3
      K19202 SAP30; histone deacetylase complex subunit SAP30
      K14324 SAP18; histone deacetylase complex subunit SAP18
      K19192 SAP130; histone deacetylase complex subunit SAP130
      K19193 SAP25; histone deacetylase complex subunit SAP25
      K19194 ARID4A, RBP1; AT-rich interactive domain-containing protein 4A
      K19195 ARID4B; AT-rich interactive domain-containing protein 4B
      K19196 BRMS1; breast cancer metastasis-suppressor 1 and related proteins
      K19197 ING1; inhibitor of growth protein 1
      K19198 ING2; inhibitor of growth protein 2
      K26090 SINHCAF; SIN3-HDAC complex-associated factor
    BRAF-HDAC complex
      K06067 HDAC1_2; histone deacetylase 1/2 [EC:3.5.1.98]
      K24650 HMG20B; SWI/SNF-related matrix-associated actin-dependent regulator of chromatin subfamily E member 1-related
      K11450 KDM1A, AOF2, LSD1; [histone H3]-N6,N6-dimethyl-L-lysine4 FAD-dependent demethylase [EC:1.14.99.66]
      K11829 RCOR1, COREST; REST corepressor 1
      K24651 PHF21A; PHD finger protein 21A
      K24675 ZMYM2_3_4; zinc finger MYM-type protein 2/3/4
      K27275 ZNF217; zinc finger protein 217
      K27276 GSE1; genetic suppressor element 1
      K03121 TFII-I, GTF2I; transcription initiation factor TFII-I
    REST complex
      K09222 REST; RE1-silencing transcription factor
      K11644 SIN3A; paired amphipathic helix protein Sin3a
      K23213 SIN3B; paired amphipathic helix protein Sin3b
      K06067 HDAC1_2; histone deacetylase 1/2 [EC:3.5.1.98]
      K11829 RCOR1, COREST; REST corepressor 1
      K26242 RCOR2_3; REST corepressor 2/3
      K11450 KDM1A, AOF2, LSD1; [histone H3]-N6,N6-dimethyl-L-lysine4 FAD-dependent demethylase [EC:1.14.99.66]
      K11647 SMARCA2_4; SWI/SNF-related matrix-associated actin-dependent regulator of chromatin subfamily A member 2/4 [EC:5.6.2.-]
      K11420 EHMT; [histone H3]-lysine9 N-trimethyltransferase EHMT [EC:2.1.1.355]
    SHIP complex
      K06067 HDAC1_2; histone deacetylase 1/2 [EC:3.5.1.98]
      K03084 SHIP1, INPP5D; phosphatidylinositol-3,4,5-trisphosphate 5-phosphatase 1 [EC:3.1.3.86]
      K26598 HSPA2; heat shock 70kDa protein 2
      K26581 KCTD19; BTB/POZ domain-containing protein KCTD19
    MiDAC complex
      K06067 HDAC1_2; histone deacetylase 1/2 [EC:3.5.1.98]
      K26582 MIDEAS, ELMSAN1; mitotic deacetylase-associated SANT domain protein
      K08707 DNTTIP1; deoxynucleotidyltransferase terminal-interacting protein 1
      K26583 TRERF1; transcriptional-regulating factor 1
      K26584 ZNF541; zinc finger protein 541
    SMART complex
      K11404 HDAC3; histone deacetylase 3 [EC:3.5.1.98]
      K04650 NCOR1, N-CoR; nuclear receptor co-repressor 1
      K06065 NCOR2, SMRT; nuclear receptor co-repressor 2
      K15307 GPS2; G protein pathway suppressor 2
      K04508 TBL1; transducin (beta)-like 1
    Other HDAC associated proteins
      K21486 ANKRA2; ankyrin repeat family A protein 2
      K21436 ANKRD11_12; ankyrin repeat domain-containing protein 11/12
      K21869 DDX53, CAGE; ATP-dependent RNA helicase DDX53 [EC:5.6.2.7]
      K23192 MYT1; myelin transcription factor 1
      K23193 MYT1L; myelin transcription factor 1-like protein
      K23398 TRIP4; activating signal cointegrator 1
      K24081 ZMYND15; zinc finger MYND domain-containing protein 15
      K24660 HMG20A; high mobility group protein 20A
      K24907 DIP2A; disco-interacting protein 2 homolog A [EC:6.2.1.1]
      K25790 EMSY; BRCA2-interacting transcriptional repressor EMSY
      K26244 PHF12, RCO1; transcriptional regulatory protein PHF12/RCO1
      K27864 BANP; protein BANP
      K27865 BEND3; BEN domain-containing protein 3
      K28930 PYHIN1; pyrin and HIN domain-containing protein 1
      K26245 PHO23; transcriptional regulatory protein PHO23
      K26246 UME1; transcriptional regulatory protein UME1
  HMTs (histone methyltransferases)
    HKMTs (histone lysine methyltransferases)
      K06101 ASH1L; [histone H3]-lysine4 N-trimethyltransferase ASH1L [EC:2.1.1.354]
      K11427 DOT1L, DOT1; [histone H3]-lysine79 N-trimethyltransferase [EC:2.1.1.360]
      K11420 EHMT; [histone H3]-lysine9 N-trimethyltransferase EHMT [EC:2.1.1.355]
      K17451 EZH1; [histone H3]-lysine27 N-trimethyltransferase EZH1 [EC:2.1.1.356]
      K11430 EZH2; [histone H3]-lysine27 N-trimethyltransferase EZH2 [EC:2.1.1.356]
      K09186 MLL1; [histone H3]-lysine4 N-trimethyltransferase MLL1 [EC:2.1.1.354]
      K09187 MLL2, ALR; [histone H3]-lysine4 N-trimethyltransferase MLL2 [EC:2.1.1.354]
      K09188 MLL3; [histone H3]-lysine4 N-trimethyltransferase MLL3 [EC:2.1.1.354]
      K14959 MLL4; [histone H3]-lysine4 N-trimethyltransferase MLL4 [EC:2.1.1.354]
      K09189 MLL5; [histone H3]-lysine4 N-trimethyltransferase MLL5 [EC:2.1.1.354]
      K15588 NSD1; [histone H3]-lysine36 N-dimethyltransferase NSD1 [EC:2.1.1.357]
      K11424 WHSC1, MMSET, NSD2; [histone H3]-lysine36 N-dimethyltransferase NSD2 [EC:2.1.1.357]
      K11425 WHSC1L1, NSD3; [histone H3]-lysine4 N-dimethyltransferase / [histone H3]-lysine27 N-dimethyltransferase [EC:2.1.1.370 2.1.1.371]
      K11432 PRDM2, RIZ; [histone H3]-lysine9 N-trimethyltransferase PRDM2 [EC:2.1.1.355]
      K04462 MECOM, EVI1, PRDM3; [histone H3]-lysine9 N-methyltransferase (ecotropic virus integration site 1 protein) [EC:2.1.1.367]
      K20795 PRDM6; [histone H4]-lysine20 N-methyltransferase PRDM6 [EC:2.1.1.361]
      K20796 PRDM7_9; [histone H3]-lysine4 N-trimethyltransferase PRDM7/9 [EC:2.1.1.354]
      K20797 PRDM8; PR domain zinc finger protein 8 [EC:2.1.1.-]
      K24255 PRDM12; PR domain zinc finger protein 12 [EC:2.1.1.-]
      K22410 PRDM16; [histone H3]-lysine9 N-methyltransferase [EC:2.1.1.367]
      K11422 SETD1, SET1; [histone H3]-lysine4 N-trimethyltransferase SETD1 [EC:2.1.1.354]
      K11423 SETD2; [histone H3]-lysine36 N-trimethyltransferase [EC:2.1.1.359]
      K27277 SETD4; SET domain-containing protein 4 [EC:2.1.1.- 2.1.1.364]
      K05302 SETD6; N-lysine methyltransferase SETD6 [EC:2.1.1.-]
      K11431 SETD7; [histone H3]-lysine4 N-methyltransferase [EC:2.1.1.364]
      K11428 SETD8; [histone H4]-lysine20 N-methyltransferase SETD8 [EC:2.1.1.361]
      K11421 SETDB1; [histone H3]-N6,N6-dimethyl-lysine9 N-methyltransferase [EC:2.1.1.366]
      K18494 SETDB2; [histone H3]-lysine9 N-trimethyltransferase SETDB2 [EC:2.1.1.355]
      K11433 SETMAR; [histone H3]-lysine36 N-dimethyltransferase SETMAR [EC:2.1.1.357]
      K11426 SMYD; [histone H3]-lysine4/36 N-trimethyltransferase SMYD [EC:2.1.1.354 2.1.1.357]
      K23700 SET2; [histone H3]-lysine36 N-trimethyltransferase [EC:2.1.1.359]
      K24407 SET9; [histone H4]-lysine20 N-trimethyltransferase [EC:2.1.1.372]
      K11419 SUV39H, CLR4; [histone H3]-lysine9 N-trimethyltransferase SUV39H [EC:2.1.1.355]
      K11429 SUV420H; [histone H4]-N-methyl-L-lysine20 N-methyltransferase [EC:2.1.1.362]
      K24405 SUVH1; [histone H3]-lysine9 N-dimethyltransferase [EC:2.1.1.368]
      K22748 ATXR3, SDG2; [histone H3]-lysine4 N-trimethyltransferase ATXR3 [EC:2.1.1.354]
      K24406 ATXR5_6; [histone H3]-lysine27 N-methyltransferase [EC:2.1.1.369]
    PRMTs (protein arginine metyltransferases)
      K11434 PRMT1; type I protein arginine methyltransferase [EC:2.1.1.319]
      K11435 PRMT2; type I protein arginine methyltransferase [EC:2.1.1.319]
      K11436 PRMT3; type I protein arginine methyltransferase [EC:2.1.1.319]
      K05931 CARM1, PRMT4; type I protein arginine methyltransferase [EC:2.1.1.319]
      K11437 PRMT6; type I protein arginine methyltransferase [EC:2.1.1.319]
      K11439 PRMT8; type I protein arginine methyltransferase [EC:2.1.1.319]
      K02516 PRMT5, HSL7; type II protein arginine methyltransferase [EC:2.1.1.320]
      K19737 PRMT9; type II protein arginine methyltransferase [EC:2.1.1.320]
      K11438 PRMT7; type III protein arginine methyltransferase [EC:2.1.1.321]
      K18477 RMT2; type IV protein arginine methyltransferase [EC:2.1.1.322]
  HMT complexes
    COMPASS/SET1 complex
      K11422 SETD1, SET1; [histone H3]-lysine4 N-trimethyltransferase SETD1 [EC:2.1.1.354]
      K14960 CXXC1, SPP1, CPS40; COMPASS component SPP1
      K14961 RBBP5, SWD1, CPS50; COMPASS component SWD1
      K14962 WDR82, SWD2, CPS35; COMPASS component SWD2
      K14963 WDR5, SWD3, CPS30; COMPASS component SWD3
      K14964 ASH2; Set1/Ash2 histone methyltransferase complex subunit ASH2
      K14965 DPY30; protein dpy-30
      K14966 HCFC1; host cell factor 1
    COMPASS/SET1 complex (yeast)
      K11422 SETD1, SET1; [histone H3]-lysine4 N-trimethyltransferase SETD1 [EC:2.1.1.354]
      K14960 CXXC1, SPP1, CPS40; COMPASS component SPP1
      K14961 RBBP5, SWD1, CPS50; COMPASS component SWD1
      K14962 WDR82, SWD2, CPS35; COMPASS component SWD2
      K14963 WDR5, SWD3, CPS30; COMPASS component SWD3
      K14967 BRE2, CPS60; COMPASS component BRE2
      K14968 CPS25, SDC1; COMPASS component SDC1
      K14969 SHG1, CPS15; COMPASS component SHG1
    MLL-HCF complex
      K09186 MLL1; [histone H3]-lysine4 N-trimethyltransferase MLL1 [EC:2.1.1.354]
      K09187 MLL2, ALR; [histone H3]-lysine4 N-trimethyltransferase MLL2 [EC:2.1.1.354]
      K14964 ASH2; Set1/Ash2 histone methyltransferase complex subunit ASH2
      K14965 DPY30; protein dpy-30
      K14961 RBBP5, SWD1, CPS50; COMPASS component SWD1
      K14963 WDR5, SWD3, CPS30; COMPASS component SWD3
      K14966 HCFC1; host cell factor 1
      K27390 HCFC2; host cell factor 2
      K14970 MEN1, MNN1; menin
    MLL3/MLL4 complex
      K09188 MLL3; [histone H3]-lysine4 N-trimethyltransferase MLL3 [EC:2.1.1.354]
      K14959 MLL4; [histone H3]-lysine4 N-trimethyltransferase MLL4 [EC:2.1.1.354]
      K14964 ASH2; Set1/Ash2 histone methyltransferase complex subunit ASH2
      K14965 DPY30; protein dpy-30
      K14961 RBBP5, SWD1, CPS50; COMPASS component SWD1
      K14963 WDR5, SWD3, CPS30; COMPASS component SWD3
      K14971 NCOA6, ASC2; nuclear receptor coactivator 6
      K14972 PAXIP1, PTIP; PAX-interacting protein 1
      K14973 PA1; PAXIP1-associated protein 1
      K11447 UTX, KDM6A; lysine-specific demethylase 6A [EC:1.14.11.68]
    Dot1-containing complex
      K11427 DOT1L, DOT1; [histone H3]-lysine79 N-trimethyltransferase [EC:2.1.1.360]
      K15187 MLLT1_3, ENL, AF9; YEATS domain-containing protein 1/3
      K23588 MLLT6_10, AF17_10; protein AF-17/10
    CHTOP-methylosome complex
      K11434 PRMT1; type I protein arginine methyltransferase [EC:2.1.1.319]
      K02516 PRMT5, HSL7; type II protein arginine methyltransferase [EC:2.1.1.320]
      K28423 ERH; enhancer of rudimentary
      K13221 WDR77, MEP50; methylosome protein 50
      K28424 CHTOP; chromatin target of PRMT1 protein
  Histone demethylases
    K11450 KDM1A, AOF2, LSD1; [histone H3]-N6,N6-dimethyl-L-lysine4 FAD-dependent demethylase [EC:1.14.99.66]
